The Viral Latent Membrane Protein (VLMP) Family (TC 9.B.387)

Transporter Classification Database family. Class 9: Incompletely Characterized Transport Systems; subclass 9.B: Putative transport proteins.

The Viral Latent Membrane Protein (VLMP) Family

Latent membrane protein 1 (LMP1) is an Epstein-Barr virus (EBV) oncogenic protein that has no intrinsic enzymatic activity or sequence homology to cellular or viral proteins. The oncogenic potential of LMP1 has been ascribed to pleiotropic signaling properties initiated through protein-protein interactions in cytosolic membrane compartments, but the effects of LMP1 extend to nuclear and extracellular processes. Although LMP1 is one of the latent genes required for EBV-immortalization of B cells, the biology of LMP1 in the pathogenesis of the epithelial cancer nasopharyngeal carcinoma (NPC) is more complex (Bentz et al. 2011).

LMP1 of Epstein-Barr virus (EBV) acts as a CD40 functional homolog to prevent apoptosis of infected B-lymphocytes and drive their proliferation. It functions as a constitutively active tumor necrosis factor receptor that induces the activation of several signaling pathways, including those of the NF-kappa-B family. LMP1 signaling leads to up-regulation of antiapoptotic proteins and provide growth signals in latently infected cells. It interacts with host UBE2I and subsequently affects the sumoylation state of several cellular proteins. For example, it induces the sumoylation of host IRF7, thereby limiting its transcriptional activity and modulating the activation of innate immune responses (Bentz et al. 2012). The LMP of Epstein Barr virus LMP1 C-terminal-activating region 3 contributes to LMP1-mediated cellular migration via its interaction With Ubc9 (Bentz et al. 2011).

LMP2A is an EBV-encoded protein with three domains: (a) an N-terminal cytoplasmic domain, which has PY motifs that bind to WW domain-containing E3 ubiquitin ligases and an ITAM that binds to SH2 domain-containing proteins, (b) a transmembrane domain with 12 transmembrane segments that localizes LMP2A in cellular membranes, and (c) a 27-amino acid C-terminal domain which mediates homodimerization and heterodimerization of LMP2 protein isoforms (Cen and Longnecker 2015). The most prominent two isoforms of the protein are LMP2A and LMP2B. The LMP2B isoform lacks the 19-amino acid N-terminal domain found in LMP2A, which modulates cellular signaling resulting in a baseline activation of B cells and degradation of cellular kinases leading to the downregulation of normal B cell signaling pathways. These two seemingly contradictory processes allow EBV to establish and maintain latency. LMP2 is expressed in many EBV-associated malignancies. While its antigenic properties may be useful in developing LMP2-specific immunity, the LMP2A N-terminal motifs also provide a basis to target LMP2A-modulated cellular kinases for the development of treatment strategies (Cen and Longnecker 2015).